Metoclopramide
Rattus norvegicus, Comparative Toxicogenomics Database, MeSH D008787

Metoclopramide results in increased expression of protein:
- Ar (PMID 14655152)
- Drd2 (PMID 18457824)
- Prl (PMID 12056626)

Metoclopramide binds to protein:
- Drd2, Htr3a (PMID 12130853)
- Chrm3 (PMID 15105209)

Metoclopramide results in increased expression of mRNA:
- Srd5a1, Srd5a2 (PMID 18978642)

Metoclopramide affects the expression of protein:
- Ar (PMID 16529173)

Metoclopramide results in increased secretion of protein:
- Prl (PMID 18978642)

Interactions in context:
- Metoclopramide inhibits the reaction [Apomorphine results in increased secretion of and results in increased activity of AMY1A protein] (PMID 21173550)
- [Metoclopramide results in decreased abundance of Testosterone] which results in decreased expression of AR protein (PMID 16584088)
- [Metoclopramide binds to and results in decreased activity of CHRM3 protein] which results in decreased susceptibility to Carbachol (PMID 15105209)
- Metoclopramide inhibits the reaction [4-diphenylacetoxy-N-methylpiperidine methobromide binds to CHRM3 protein] (PMID 15105209)
- Metoclopramide binds to and results in decreased activity of DRD2 protein (PMID 17201744, 17303669, 18457824)
- Metoclopramide binds to and results in decreased activity of HTR3A protein (PMID 17201744)
